PRKG1 (protein kinase cGMP-dependent 1)
Homo sapiens, iPTMnet

Substrates (phosphorylation sites) (31):
- BAD (BCL2 associated agonist of cell death): S118 (neXtProt); PMID 20043968
- CFTR (CF transmembrane conductance regulator): S660 (HPRD); S700 (HPRD); S737 (HPRD); S768 (HPRD); S795 (HPRD); S813 (HPRD); S660 (SIGNOR); S795 (SIGNOR); S813 (SIGNOR); PMID 1377674, 10581361
- CREB1 (cAMP responsive element binding protein 1): S133 (HPRD); PMID 11175347, 8688081, 9687510, 9829964
- CRIP2 (cysteine rich protein 2): S104 (HPRD); PMID 10681529
- DAPK2 (death associated protein kinase 2): S299 (neXtProt); S367 (neXtProt); S368 (neXtProt); PMID 22580283
- FHOD1 (formin homology 2 domain containing 1): S1131 (SIGNOR); PMID 15051728, 21106951
- GABRR1 (gamma-aminobutyric acid type A receptor subunit rho1): S444 (HPRD); PMID 12175859
- GKAP1 (G kinase anchoring protein 1): S106 (HPRD); PMID 10671526
- GTF2I (general transcription factor IIi): S412 (HPRD); S784 (HPRD); S371 (HPRD); S743 (HPRD); S392 (HPRD); S764 (HPRD); S391 (HPRD); S763 (HPRD); S412 (neXtProt); S784 (neXtProt); S412 (SIGNOR); S784 (SIGNOR); PMID 12082086, 19651622, 20068231
- HRH1 (histamine receptor H1): S398 (SIGNOR); PMID 10101032, 15107581
- HSPB1 (heat shock protein family B (small) member 1): S78 (SIGNOR); S82 (SIGNOR); T143 (SIGNOR); PMID 19593530
- IRAG1 (inositol 1,4,5-triphosphate receptor associated 1): S657 (neXtProt); PMID 16990611
- KCNMA1 (potassium calcium-activated channel subfamily M alpha 1): S1204 (neXtProt); S811 (neXtProt); S992 (neXtProt); PMID 23407708
- LASP1 (LIM and SH3 protein 1): S146 (SIGNOR); PMID 12571245
- PDE5A (phosphodiesterase 5A): S102 (HPRD); S60 (HPRD); PMID 2168396
- PLCB3 (phospholipase C beta 3): S1105 (HPRD); S26 (HPRD); PMID 11278298, 19651622
- PPP1R12A (protein phosphatase 1 regulatory subunit 12A): S692 (neXtProt); S695 (neXtProt); S852 (neXtProt); PMID 10567269, 15194681
- PPP1R17 (protein phosphatase 1 regulatory subunit 17): T119 (HPRD); T68 (HPRD); T119 (SIGNOR); T68 (SIGNOR); PMID 10051666
- PRKG1 (protein kinase cGMP-dependent 1): S65 (SIGNOR); PMID 12080049
- PTS (6-pyruvoyltetrahydropterin synthase): S19 (SIGNOR); PMID 10531334
- RGS2 (regulator of G protein signaling 2): S46 (HPRD); S64 (HPRD); S46 (neXtProt); S64 (neXtProt); PMID 14608379
- RHOA (ras homolog family member A): S188 (neXtProt); PMID 11162591
- RYR1 (ryanodine receptor 1): S2843 (HPRD); PMID 14532276, 8380342
- SEPTIN3 (septin 3): S91 (HPRD); PMID 15107017
- SF1 (splicing factor 1): S20 (HPRD); PMID 10449420, 17287340
- SLC6A4 (solute carrier family 6 member 4): T276 (SIGNOR); PMID 17913921
- SPP1 (secreted phosphoprotein 1): S148 (HPRD); PMID 8663267
- TNNI3 (troponin I3, cardiac type): S23 (SIGNOR); S24 (SIGNOR); PMID 15769444
- TRPC3 (transient receptor potential cation channel subfamily C member 3): S263 (HPRD); T11 (HPRD); T11 (SIGNOR); PMID 14983059, 16331690
- TRPC7 (transient receptor potential cation channel subfamily C member 7): T15 (neXtProt); PMID 21402151
- VASP (vasodilator stimulated phosphoprotein): S157 (HPRD); S239 (HPRD); T278 (HPRD); S157 (neXtProt); S239 (neXtProt); T278 (neXtProt); S157 (SIGNOR); S239 (SIGNOR); T278 (SIGNOR); PMID 12576312, 20058876, 17287340, 20166139, 8182057, 14679200
